MNXR204314: reaction in the MetaNetX namespace

Reaction: brivudine (MNXM44710) [side 1] = brivudine (MNXM44710) [side 2]
Mass and charge balanced. Transport between compartments.
Compounds:
- brivudine (MNXM44710; chebi:47278), C11H13BrN2O5, charge 0, SMILES O=C1NC(=O)N([C@H]2C[C@H](O)[C@@H](CO)O2)C=C1/C=C/Br

The same reaction in each source database:
- VMH BRVtex: Brivudine [extracellular] => Brivudine [periplasm]
